Non-shivering Thermogenesis Signalling Regulation and Potential Therapeutic Applications of Brown Adipose Tissue
Non-shivering Thermogenesis Signalling Regulation and Potential Therapeutic Applications of Brown Adipose Tissue. Zhengyan Zhang, et al. Int J Biol Sci. 2021;17(11):2853-2870. PMC8326120, F3

AMPK signalling pathway and its signalling networks. Low AMP/ATP ratios, BMP8B, THs, GLP-1 and leptin inhibit AMPK activity in the hypothalamus, leading to NE release, which leads to an increase in adipogenesis and thermogenesis through the cAMP-PKA signalling pathway. A high AMP/ATP ratio activates AMPK, resulting in increased UCP1 transcription and the expression of other thermogenic genes. AMPK also increases the activity of the TCA cycle enzyme IDH2, yielding α-KG, which leads to demethylation of Prdm16 and results in thermogenesis. BMP8B: bone morphogenetic protein 8B; THs: thyroid hormones; GLP-1: glucagon-like peptide-1; AMPK: AMP-activated protein kinase; NE: norepinephrine; TCA: tricarboxylic acid; IDH2: isocitrate dehydrogenase 2; α-KG: α-ketoglutarate; Prdm16: PR domain zinc finger protein16

Text mining of the figure suggests these Homo sapiens genes: TG, PRDM16, BMP8B, UCP1
Text mining of the figure suggests these Mus musculus genes: Tg, Prdm16, Bmp8b, Ucp1
